One subsystem of Haecon_GEMv05, a genome-scale metabolic model of Haemonchus contortus: 5 reactions and 1 gene.

1. MAR09735
   [protein]-L-citrulline + H2O → [protein] + citrulline  (cytosol)

2. MAR07282
   [protein] + asparagine → [protein]-L-asparagine + H2O  (cytosol)

3. MAR07616
   [protein] + tyrosine → [protein]-L-tyrosine + H2O  (cytosol)

4. 3'-Phosphoadenylylsulfate:protein-tyrosine O-sulfotransferase, EC 2.8.2.20
   [protein]-L-tyrosine + PAPS ⇌ [protein]-tyrosine-O-sulfate + H+ + PAP  (cytosol)
   Genes: V3C99_002259

5. MAR07621
   [protein] + arginine → [protein]-L-arginine + H2O  (cytosol)

Subsystem: Protein modification